A pathway in Homo sapiens.

Steps of the pathway (the order is not curated; it follows the arrows of the diagram):
1. CSF2RB -> TEC1 {P} (dashed line)
2. CSF2RB -> SRC {P} (dashed line)
3. TEC1 {P} -> VAV1 {P}
4. VAV1 {P} -> PIK3R1 (dashed line)
5. SRC {P} -> STAT3
6. STAT3 -> STAT3 (dashed line)
7. IL3RA -> JAK2 {P}
8. IL3RA -> JAK1 {P}
9. JAK2 {P} -> JAK1 {P}
10. JAK2 {P} -> STAT5A {P}
11. JAK2 {P} -> STAT5B {P}
12. STAT5A {P} -> STAT5A {P} (dashed line)
13. STAT5B {P} -> STAT5B {P} (dashed line)
14. LYN {P} -> CSF2RB
15. CRKL -> RAPGEF1
16. CRKL -> CBL
17. CBL -> PIK3R1
18. PTPN6 -> CSF2RB
19. PIK3R2 -> AKT1 {P} (dashed line)
20. AKT1 {P} -> BCL2L1 (dashed line)
21. AKT1 {P} -> BCL2 (dashed line)
22. AKT1 {P} -> BAD {P}
23. BCL2L1 -> BAD {P}
24. BAD {P} -> YWHAQ
25. PIK3CD -> PRKACA {P} (dashed line)
26. PRKACA {P} -> BCL2
27. MAPK8 {P} -> BAD {P}
28. MAPK3 {P} -> MAPK1 (dashed line)
29. MAPK3 {P} -> JUN (dashed line)
30. MAPK3 {P} -> FOS (dashed line)
31. FYN {P} -> CBL
32. SHC1 -> INPP5D + CRKL
33. SHC1 -> GRB2
34. SHC1 -> GAB2 {P}
35. GRB2 -> SOS1
36. GRB2 -> GAB2 {P} + PTPN11 {P}
37. SOS1 -> PTPN11 {P}
38. SOS1 -> HRAS {GTP} (dashed line)
39. PTPN11 {P} -> GAB2 {P}
40. PTPN11 {P} -> STAT5A {P}
41. GAB2 {P} -> PIK3R1
42. HRAS {GTP} -> RAF1 {P} (dashed line)
43. RAF1 {P} -> MAP2K1 {P}
44. MAP2K1 {P} -> MAPK1 {P} (dashed line)

Also drawn, without a connecting line: BCL2; CD69; CCR3; IL5RA; IL3RA; CD86; FOS; ENPP3; IL8 (CXCL8); TGFB1

Gene products (49): IL3RA, IL5RA, ENPP3, VAV1, BCL2, CD69, CCR3, MAPK1, LYN, TGFB1, CXCL8, SYK, FYN, CD86, HCK, MAPK8, FOS, YWHAB, GRB2, PRKACA, INPP5D, BAD, PIK3R2, STAT5B, BCL2L1, SOS1, CSF2RB, STAT5A, MAP2K1, YWHAQ, SRC, AKT1, PTPN6, CRKL, CBL, HRAS, JAK2, MAPK3, RAF1, JAK1, GAB2, PIK3R1, SHC1, RAPGEF1, STAT3, PTPN11, PIK3CD, JUN, IL3

This is the pathway: IL3 signaling
Homo sapiens pathway, WikiPathways WP286
Classified as: interleukin-3 signaling pathway; Interleukin mediated signaling pathway

Interleukin 3 (IL-3) is a potent growth factor belonging to the super family of cytokines. IL-3 is a 20- 32kDa glycoprotein involved in the process of hematopoiesis. It is involved in the proliferation and differentiation of pleuripotent hematopoietic stem cells, progenitor cells and their mature progeny. IL-3 is a growth factor for B lymphocytes. It also activates monocytes and augments survival and propagation of mast cells, eosinophils and stromal cells. IL-3 is secreted predominantly by activated T lymphocytes in response to immunological stimuli and to a lesser extent by mast cells and eosinophils. IL-3 exerts influence on different biological activities, primarily hematopoiesis by associating with the IL-3 receptor. This receptor is a heterodimeric complex and consists of an alpha chain- IL3RA and a beta chain CSF2RB, shared with the receptors for granulocyte macrophage colony stimulating factor and Interleukin-5. When IL-3 binds to CSF2RB receptor, adapter proteins like SHC1, GRB2 and SOS1 are recruited to activate HRAS. HRAS stimulates RAF1 which further activates MAP2K1 and finally MAPK1 and MAPK3. The signals generated through this pathway are then transmitted to the nucleus leading to the activation of various transcription factors such as JUN and FOS which are involved in the regulation of cell growth and differentiation. IL-3 mediated activation of HRAS also inhibits apoptosis through phosphatidyl inositol 3 kinase/ AKT pathway. The activation of AKT1 in response to IL-3 stimulation leads to the phosphorylation of the apoptotic regulator, BCL2-associated agonist of cell death (BAD), its binding to 14-3-3 and sequestration into the cytoplasm. IL-3 stimulation activates Janus kinase 2 (JAK2) by its phosphorylation. JAK2 in turn phosphorylates signal transducer and activator of transcription 5A and 5B. These translocate to the nucleus, serving the purpose of transcription factor for early genes as well as a feedback inhibitor of the JAK-STAT pathway. IL-3, in addition, is known to activate various tyrosine kinases such as LYN, FYN, SRC, SYK, TEC1 and HCK. The interactions and intersections between canonical and noncanonical IL-3 signaling systems are depicted in the pathway map.


Please access this pathway at NetSlim database.

If you use this pathway, please cite following paper:
Kandasamy, K., Mohan, S. S., Raju, R., Keerthikumar, S., Kumar, G. S. S., Venugopal, A. K., Telikicherla, D., Navarro, J. D., Mathivanan, S., Pecquet, C., Gollapudi, S. K., Tattikota, S. G., Mohan, S., Padhukasahasram, H., Subbannayya, Y., Goel, R., Jacob, H. K. C., Zhong, J., Sekhar, R., Nanjappa, V., Balakrishnan, L., Subbaiah, R., Ramachandra, Y. L., Rahiman, B. A., Prasad, T. S. K., Lin, J., Houtman, J. C. D., Desiderio, S., Renauld, J., Constantinescu, S. N., Ohara, O., Hirano, T., Kubo, M., Singh, S., Khatri, P., Draghici, S., Bader, G. D., Sander, C., Leonard, W. J. and Pandey, A. (2010). NetPath: A public resource of curated signal transduction pathways.  Genome Biology . 11:R3.

Diagram labels: LEGEND; Protein; mRNA; Enzyme complex; Protein-protein interaction; Leads to through unknown mechanism; Positive regulation of gene expression; Negative regulation of gene expression; Auto catalysis; Acetylation; Deacetylation; Phosphorylation; Dephosphorylation; Sumoylation; Desumoylation; Ubiquitination; Deubiquitination; Methylation; Demethylation; Palmitoylation; Proteolytic cleavage; Inhibition; Transport; Induced catalysis; Translocation; Plasma membrane; Cytoplasm; Extracellular; Endosome; Endoplasmic reticulum; Golgi apparatus; Mitochondrion; Nucleus; Regulation of gene expression
References:
- Kandasamy K et al. (2010) NetPath: a public resource of curated signal transduction pathways. Genome Biol. PMID 20067622